Organism: Pseudomonas aeruginosa PAO1
Location: Cytoplasmic Membrane
General function: peptide transport
Specific function: ATP binding, ATPase activity, nucleotide binding

Protein: probable ATP-binding component of ABC transporter (PA3376); also called phnK